MNXR102723: Phosphatidylinositol-4,5-bisphosphate 5-phosphatase (C18:1, C18:2)

Reaction: 1-Phosphatidyl-1D-myo-inositol 4-phosphate (homo sapiens, C18:1, C18:2) (MNXM146437) + phosphate (MNXM9) = Phosphatidylinositol 4,5-bisphosphate (homo sapiens, C18:1, C18:2) (MNXM146605) + H2O (WATER)
Not balanced or not checked.
Compounds:
- 1-Phosphatidyl-1D-myo-inositol 4-phosphate (homo sapiens, C18:1, C18:2) (MNXM146437; biggM:pail4p_hs_18_1_18_2)
- phosphate (MNXM9; chebi:43474), HO4P, charge -2, SMILES [H]OP(=O)([O-])[O-]
- Phosphatidylinositol 4,5-bisphosphate (homo sapiens, C18:1, C18:2) (MNXM146605; biggM:pail45p_hs_18_1_18_2)
- H2O (WATER; mnx:WATER), H2O, charge 0, SMILES [H]O[H]

The same reaction in each source database:
- BiGG PI45P5P_18_1_18_2 (Phosphatidylinositol-4,5-bisphosphate 5-phosphatase (C18:1, C18:2)): Phosphate + 1-Phosphatidyl-1D-myo-inositol 4-phosphate (homo sapiens, C18:1, C18:2) = H2O H2O + Phosphatidylinositol 4,5-bisphosphate (homo sapiens, C18:1, C18:2)
